Thiamine diphosphate biosynthesis in Clostridium botulinum (strain Langeland / NCTC 10281 / Type F)

Class: Cofactor biosynthesis

Member: Phosphomethylpyrimidine synthase, gene thiC (CLI_2967), UniProt A7GHD2, EC 4.1.99.17
  5-amino-1-(5-phospho-beta-D-ribosyl)imidazole + S-adenosyl-L-methionine = 4-amino-2-methyl-5-(phosphooxymethyl)pyrimidine + CO + 5'-deoxyadenosine + formate + L-methionine + 3 H(+) [RHEA:24840]
  Cofactors: [4Fe-4S] cluster
  Function: Catalyzes the synthesis of the hydroxymethylpyrimidine phosphate (HMP-P) moiety of thiamine from aminoimidazole ribotide (AIR) in a radical S-adenosyl-L-methionine (SAM)-dependent reaction.
  Evidence for the pathway: by sequence model

Sub-pathway: 4-methyl-5-(2-phosphoethyl)-thiazole from 5-(2-hydroxyethyl)-4-methylthiazole
Step 1 of 1: Hydroxyethylthiazole kinase 1, gene thiM1 (CLI_0535), UniProt A7GAL1, EC 2.7.1.50
  5-(2-hydroxyethyl)-4-methylthiazole + ATP = 4-methyl-5-(2-phosphooxyethyl)-thiazole + ADP + H(+) [RHEA:24212]
  Cofactors: Mg(2+)
  Function: Catalyzes the phosphorylation of the hydroxyl group of 4-methyl-5-beta-hydroxyethylthiazole (THZ).
  Evidence for the pathway: by sequence model
Step 1 of 1: Hydroxyethylthiazole kinase 2, gene thiM2 (CLI_2303), UniProt A7GFJ3, EC 2.7.1.50
  5-(2-hydroxyethyl)-4-methylthiazole + ATP = 4-methyl-5-(2-phosphooxyethyl)-thiazole + ADP + H(+) [RHEA:24212]
  Cofactors: Mg(2+)
  Function: Catalyzes the phosphorylation of the hydroxyl group of 4-methyl-5-beta-hydroxyethylthiazole (THZ).
  Evidence for the pathway: by sequence model

Sub-pathway: thiamine phosphate from 4-amino-2-methyl-5-diphosphomethylpyrimidine and 4-methyl-5-(2-phosphoethyl)-thiazole
Step 1 of 1: Thiamine-phosphate synthase, gene thiE (CLI_0534), UniProt A7GAL0, EC 2.5.1.3
  2-[(2R,5Z)-2-carboxy-4-methylthiazol-5(2H)-ylidene]ethyl phosphate + 4-amino-2-methyl-5-(diphosphooxymethyl)pyrimidine + 2 H(+) = thiamine phosphate + CO2 + diphosphate [RHEA:47844]
  2-(2-carboxy-4-methylthiazol-5-yl)ethyl phosphate + 4-amino-2-methyl-5-(diphosphooxymethyl)pyrimidine + 2 H(+) = thiamine phosphate + CO2 + diphosphate [RHEA:47848]
  4-methyl-5-(2-phosphooxyethyl)-thiazole + 4-amino-2-methyl-5-(diphosphooxymethyl)pyrimidine + H(+) = thiamine phosphate + diphosphate [RHEA:22328]
  Cofactors: Mg(2+)
  Evidence for the pathway: by sequence model
